Dialysis as a Novel Adjuvant Treatment for Malignant Cancers
Dialysis as a Novel Adjuvant Treatment for Malignant Cancers. Sture Hobro, et al. Cancers (Basel). 2022 Oct;14(20):5054. PMC9600214, F6

Schematic view over most important NADPH-related pathways in the cytosol and the major pathway for lactate and hydrogen ion production. NADPH plays a vital role in the reduction of the increased oxidative stress in cancer [,,,]. NADPH is known to be produced through several fermentable metabolic pathways, where most depend on glucose or glutamine [,]. ➀ The most important pathway for NADPH production is the pentose phosphate pathway (PPP) that emanates from glycolysis and depends on glucose for its function [,,]. ➁ The second most important pathway for NAPDH production is conversion from malate to pyruvate, fueled by glutamine and increasingly important during glucose deprivation [,,,]. ➂ In some cancers there is another pathway for NADPH production, mainly glutamine fueled, utilizing isocitrate dehydrogenase [,,]. ➃ Hydrogen ions are produced as a product of the glycolysis pathway (red) and are exported out from the cytosol, thereby contributing to the low pH in the TME [,]. ➄ Lactate can be produced either both from glucose (red) or from glutamine (blue) and is exported out from the cytosol (black) and contributes to high lactate levels in TME [,]. ➅ Schematically describing the NADPH pool in the cytosol and how it is constantly refilled from pathways mainly dependent on glucose and glutamine [,,]. ➆ The reduction power from NADPH is used to detoxify the cells from oxidative stress. Glutathione (GSH) is one of the most important scavengers of reactive oxygen species (ROS) in cancer cells and when oxidized by ROS to glutathione disulfide (GSSG) it is reduced back to GSG by NADPH [,].
